Pentose phosphate pathway in Zymomonas mobilis subsp. mobilis (strain ATCC 31821 / ZM4 / CP4)

Class: Carbohydrate degradation

Sub-pathway: D-ribulose 5-phosphate from D-glucose 6-phosphate (oxidative stage)
Step 1 of 3: Glucose-6-phosphate 1-dehydrogenase, gene zwf (ZMO0367), UniProt P21907, EC 1.1.1.49
  D-glucose 6-phosphate + NADP(+) = 6-phospho-D-glucono-1,5-lactone + NADPH + H(+) [RHEA:15841]
  Evidence for the pathway: by sequence model
